14-hydroxy-4,14-retro-retinol
Homo sapiens, Comparative Toxicogenomics Database, MeSH C072014

Interactions in context:
- 14-hydroxy-4,14-retro-retinol binds to and results in increased activity of PRKCA protein (PMID 11099483)

Effects on cell and tissue processes:
- [[14-hydroxy-4,14-retro-retinol binds to and results in increased activity of PRKCA protein] which results in increased activation of protein kinase C activity] which results in increased protein kinase C signaling, in NIH 3T3 Cells (PMID 11099483)
- 14-hydroxy-4,14-retro-retinol promotes the reaction [[[Reactive Oxygen Species results in increased activity of PRKCA protein] which results in increased activation of protein kinase C activity] which results in increased protein kinase C signaling], in NIH 3T3 Cells (PMID 11099483)
- 14-hydroxy-4,14-retro-retinol results in increased B cell proliferation, in Precursor Cells, B-Lymphoid, Cell Line (PMID 8292589)
- 14-hydroxy-4,14-retro-retinol inhibits the reaction [[[anhydrovitamin A results in increased positive regulation of reactive oxygen species biosynthetic process] which results in increased abundance of Reactive Oxygen Species] which results in increased cell death], in Precursor Cells, B-Lymphoid, Cell Line (PMID 10463596)
- 14-hydroxy-4,14-retro-retinol results in increased positive regulation of lymphocyte proliferation, in Precursor Cells, B-Lymphoid, Cell Line (PMID 1749937)
